EC 3.4.23.B1: napsin (BRENDA)
Reaction: belongs to the aspartic proteinases
Class: Hydrolases > Acting on peptide bonds (peptidases) > Aspartic endopeptidases
Synonyms: napsin, napsin A, napsin-A, TA02 protein, TAO2

Mori, K.; Shimizu, H.; Konno, A.; Iwanaga, T. Immunohistochemical localization of napsin and its potential role in protein catabolism in renal proximal tubules (2002), Arch. Histol. Cytol., 65, 359-368.
Organisms: Mus musculus, Rattus norvegicus
Protein: male ddY mice [Mus musculus]; Q9QX71 (male Wistar rats) [Rattus norvegicus]
Natural substrates and products: polypeptide + H2O -> peptides [Mus musculus, Rattus norvegicus]
Localisation: lysosome [Mus musculus, Rattus norvegicus]
Source tissue: alveolar cell type II (pneumocyte type II) [Rattus norvegicus]; alveolar macrophage [Rattus norvegicus]; epithelium (alveolar) [Mus musculus, Rattus norvegicus]; kidney [Mus musculus, Rattus norvegicus]; lung [Mus musculus, Rattus norvegicus]; no activity and mRNA expression in B-lymphocytes [Mus musculus, Rattus norvegicus]; renal proximal tubule [Mus musculus, Rattus norvegicus]

Schauer-Vukasinovic, V.; Wright, M.B.; Breu, V.; Giller, T. Cloning, expression and functional characterization of rat napsin (2000), Biochim. Biophys. Acta, 1492, 207-210.
Organisms: Rattus norvegicus
Protein: Q9QX71
Natural substrates and products: polypeptide + H2O -> peptides
Substrates and products: K(dabsyl)-TSLLMAAPQ-Lucifer yellow + H2O -> K(dabsyl)-TSLL + MAAPQ-Lucifer yellow
Inhibitors (-): pepstatin
Localisation: cytosol (minor part); membrane (major part)
Source tissue: kidney (high expression level); spleen (low expression level)
Cloning: DNA sequence determination and analysis, expression in HEK-293 cells

Ueno, T.; Linder, S.; Elmberger, G. Aspartic proteinase napsin is a useful marker for diagnosis of primary lung adenocarcinoma (2003), Br. J. Cancer, 88, 1229-1233.
Organisms: Homo sapiens
Protein: NAPSA (O96009)
Natural substrates and products: polypeptide + H2O -> peptides
Source tissue: alveolar cell type II (pneumocyte type II); kidney; lung; renal cell carcinoma cell
Application: medicine (enzyme is a specific marker in diagnosis of primary lung adenocarcinoma and to distinguish it from metastatic adenocarcinoma)

Schauer-Vukasinovic, V.; Bur, D.; Kitas, E.; Schlatter, D.; Rosse, G.; Lahm, H.W.; Giller, T. Purification and characterization of active recombinant human napsin A (2000), Eur. J. Biochem., 267, 2573-2580.
Organisms: Homo sapiens
Protein: NAPSA (O96009)
Natural substrates and products: K(dabsyl)-TSLLMAAPQ-Lucifer yellow + H2O -> K(dabsyl)-TSLL + MAAPQ-Lucifer yellow; polypeptide + H2O -> peptides
Substrates and products: K(dabsyl)-TSVLMAAPQ-Lucifer yellow + H2O -> K(dabsyl)-TSVL + MAAPQ-Lucifer yellow
Inhibitors (-): pepstatin
Ki: 0.000002 mM for pepstatin (pH 4.7, 25°C)
KM: 0.0017 mM for K(dabsyl)-TSLLMAAPQ-Lucifer yellow (pH 4.7, 25°C); 0.0062 mM for K(dabsyl)-TSVLMAAPQ-Lucifer yellow (pH 4.7, 25°C)
Subunits: x * 37000, deglycosylated protein, SDS-PAGE; x * 39000, glycosylated protein, SDS-PAGE
Molecular weight: 37000 Da (x * 37000, deglycosylated protein, SDS-PAGE); 39000 Da (x * 39000, glycosylated protein, SDS-PAGE)
pH range: 4-5.5 (recombinant enzyme, at room temperature)
Temperature optimum: 25 °C
pH stability: 5 (10 h, 37°C, stable); 6 (10 h, 37°C, stable)
Cloning: expression in HEK-293 cells
Purification: recombinant from HEK-293 cells, to homogeneity, 1-step procedure with propeptide of napsin A as affinity ligand

Tatnell, P.J.; Powell, D.J.; Hill, J.; Smith, T.S.; Tew, D.G.; Kay, J. Napsins: new human aspartic proteinases. Distinction between two closely related genes (1998), FEBS Lett., 441, 43-48.
Organisms: Homo sapiens
Protein: NAPSA (O96009)
Reaction and mechanism: proteolytic cleavage of polypeptides to large and stable peptides (belongs to the aspartic proteinases)
Natural substrates and products: polypeptide + H2O -> peptides
Cloning: DNA sequence determination and analysis, expression in HEK-293 cells
Names used: napsin

Chuman, Y.; Bergman, A.; Ueno, T.; Saito, S.; Sakaguchi, K.; Alaiya, A.A.; Franzen, B.; Bergman, T.; Arnott, D.; Auer, G.; Appella, E.; Jornvall, H.; Linder, S. Napsin A, a member of the aspartic protease family, is abundantly expressed in normal lung and kidney tissue and is expressed in lung adenocarcinomas (1999), FEBS Lett., 462, 129-134.
Organisms: Homo sapiens
Protein: NAPSA (O96009)
Natural substrates and products: polypeptide + H2O -> peptides
Source tissue: alveolar cell type II (pneumocyte type II); kidney (fetal, low expression level); leukocyte (of peripheral blood); lung (high expression level, adult and fetal lung); lung adenocarcinoma cell (high expression level); peripheral blood; promyelocytic leukemia cell line; RAJI cell; spleen (adult)
Application: analysis (enzyme is a specific marker in diagnosis of primary lung adenocarcinoma and to distinguish it from metastatic adenocarcinoma)

Schauer-Vukasinovic, V.; Bur, D.; Kling, D.; Gruninger, F.; Giller, T. Human napsin A: expression, immunochemical detection, and tissue localization (1999), FEBS Lett., 462, 135-139.
Organisms: Homo sapiens
Protein: NAPSA (O96009)
Reaction and mechanism: proteolytic cleavage of polypeptides to large and stable peptides (endopeptidase, contains 2 aspartic acid residues in the active site, each in a distinct domain of the enzyme)
Natural substrates and products: polypeptide + H2O -> peptides
Source tissue: alveolar cell type II (pneumocyte type II); alveolar macrophage; epithelium (alveolar); kidney (high expression level); lung (high expression level); lymphocyte; plasma cell; respiratory epithelium; spleen (low expression level)
Subunits: x * 38000, SDS-PAGE
Molecular weight: 38000 Da (x * 38000, SDS-PAGE)
Cloning: expression in HEK-293 cells

Brasch, F.; Ochs, M.; Kahne, T.; Guttentag, S.; Schauer-Vukasinovic, V.; Derrick, M.; Johnen, G.; Kapp, N.; Muller, K.M.; Richter, J.; Giller, T.; Hawgood, S.; Buhling, F. Involvement of napsin A in the C- and N-terminal processing of surfactant protein B in type-II-pneumocytes of the human lung (2003), J. Biol. Chem., 278, 49006-49014.
Organisms: Homo sapiens
Protein: NAPSA (O96009)
Natural substrates and products: polypeptide + H2O -> peptides; precursor form of surfactant protein B + H2O -> fragments of precursor form of surfactant protein B (napsin A is involved in the N- and C-terminal processing of proSP-B in type II pneumocytes)
Substrates and products: precursor form of surfactant protein B + H2O -> fragments of precursor form of surfactant protein B (proSP-B, 42 kDa protein, critical component of pulmonary surfactant, several cleavage sites in the N-and C-terminus, 1 cleavage site in the mature protein part; product: 3 processing products)
Source tissue: alveolar cell type II (pneumocyte type II); lung

Rosse, G.; Kueng, E.; Page, M.G.; Schauer-Vukasinovic, V.; Giller, T.; Lahm, H.W.; Hunziker, P.; Schlatter, D. Rapid identification of substrates for novel proteases using a combinatorial peptide library (2000), J. Comb. Chem., 2, 461-466.
Organisms: Homo sapiens
Protein: NAPSA (O96009)
Natural substrates and products: polypeptide + H2O -> peptides
Application: analysis (identification of suitable fluorogenic protease substrates for the pharmaceutically important napsin A by an easy, solid-phase combinatorial assay technology)

Hirano, T.; Gong, Y.; Yoshida, K.; Kato, Y.; Yashima, K.; Maeda, M.; Nakagawa, A.; Fujioka, K.; Ohira, T.; Ikeda, N.; Ebihara, Y.; Auer, G.; Kato, H. Usefulness of TA02 (napsin A) to distinguish primary lung adenocarcinoma from metastatic lung adenocarcinoma (2003), Lung Cancer, 41, 155-162.
Organisms: Homo sapiens
Protein: NAPSA (O96009)
Reaction and mechanism: proteolytic cleavage of polypeptides to large and stable peptides (belongs to the aspartic proteinases)
Natural substrates and products: polypeptide + H2O -> peptides
Source tissue: lung adenocarcinoma cell (primary lung adenocarcinoma); renal proximal tubule
pI: 5.29
Application: medicine (enzyme is a specific marker in diagnosis of primary lung adenocarcinoma and to distinguish it from metastatic adenocarcinoma)

Cronshaw, R.F.; Schauer-Vukasinovic, V.; Powell, D.J.; Giller, T.; Bur, D.; Kay, J. Inhibition of human napsin A (2003), Protein Pept. Lett., 10, 35-42.
Organisms: Homo sapiens
Protein: NAPSA (O96009)
Reaction and mechanism: belongs to the aspartic proteinases (active site S1/S3 region)
Natural substrates and products: polypeptide + H2O -> peptides
Substrates and products: K(dabsyl)-TSVLMAAPQ-Lucifer yellow + H2O -> K(dabsyl)-TSVL + MAAPQ-Lucifer yellow (synthetic fluorogenic substrate)
Inhibitors (-): 17 kDa protein of Ascaris lumbricoides (weak inhibition); ABT-538 (HIV proteinase inhibitor); Ac-Phe-His-(4-amino-3-hydroxy-6-methylheptanoic acid)-Leu-Phe-NH2; ethoxycarbonyl-Phe-His-(4-amino-3-hydroxy-6-methylheptanoic acid)-Leu-Phe-NH2; isobutyryl-HPFA-statine-LF-NH2; isobutyryl-HPFH-statine-LF-NH2; isobutyryl-HPFY-statine-LF-NH2; isovaleryl-HPF-2-naphthylalanine-statine-LF-NH2; isovaleryl-HPF-homophenylalanine-statine-LF-NH2; isovaleryl-HPFH-(4-amino-3-hydroxy-5-phenylpentanoic acid)-LF-NH2; isovaleryl-HPFH-(4-amino-3-hydroxy-6-methylheptanoic acid)-LF-NH2; isovaleryl-HPFH-statine-delta-N-acetylornithine-F-NH2; isovaleryl-HPFH-statine-IF-NH2; isovaleryl-HPFH-statine-IH-NH2; isovaleryl-HPFH-statine-LF-NH2; isovaleryl-pepstatin (strong inhibition); lactoyl-pepstatin (strong inhibition); t-butoxycarbonyl-HPFH-statine-LF-NH2; t-butoxycarbonyl-Phe-His-(4-amino-3-hydroxy-6-methylheptanoic acid)-Leu-Phe-NH2; t-butoxycarbonyl-Phe-His-statine-Leu-Phe-NH2; TLIRIPLHRVQPGRRILNL (biotinylated, derived from residues 1P-19P of the 34 amino acid propart of pronapsin A)
Ki: 0.00000015 mM for isovaleryl-pepstatin (pH 4.7, 37°C); 0.000003 mM for isovaleryl-HPF-homophenylalanine-statine-LF-NH2 (pH 4.7, 37°C); 0.00001 mM for Ac-Phe-His-(4-amino-3-hydroxy-6-methylheptanoic acid)-Leu-Phe-NH2 (pH 4.7, 37°C); 0.000012 mM for t-butoxycarbonyl-Phe-His-statine-Leu-Phe-NH2 (pH 4.7, 37°C); 0.000012 mM for isovaleryl-HPFH-(4-amino-3-hydroxy-5-phenylpentanoic acid)-LF-NH2 (pH 4.7, 37°C); 0.000016 mM for lactoyl-pepstatin (pH 4.7, 37°C); 0.00002 mM for ethoxycarbonyl-Phe-His-(4-amino-3-hydroxy-6-methylheptanoic acid)-Leu-Phe-NH2 (pH 4.7, 37°C); 0.000055 mM for isovaleryl-HPFH-statine-IF-NH2 (pH 4.7, 37°C); 0.000065 mM for isovaleryl-HPFH-(4-amino-3-hydroxy-6-methylheptanoic acid)-LF-NH2 (pH 4.7, 37°C); 0.00007 mM for isobutyryl-HPFA-statine-LF-NH2 (pH 4.7, 37°C); 0.000105 mM for isovaleryl-HPF-2-naphthylalanine-statine-LF-NH2 (pH 4.7, 37°C); 0.00011 mM for ABT-538 (pH 4.7, 37°C); 0.00014 mM for isovaleryl-HPFH-statine-delta-N-acetylornithine-F-NH2 (pH 4.7, 37°C); 0.00016 mM for isobutyryl-HPFH-statine-LF-NH2 (pH 4.7, 37°C); 0.000185 mM for t-butoxycarbonyl-Phe-His-(4-amino-3-hydroxy-6-methylheptanoic acid)-Leu-Phe-NH2 (pH 4.7, 37°C); 0.0002 mM for isovaleryl-HPFH-statine-LF-NH2 (pH 4.7, 37°C); 0.0005 mM for TLIRIPLHRVQPGRRILNL (pH 4.7, 37°C); 0.00057 mM for isovaleryl-HPFH-statine-IH-NH2 (pH 4.7, 37°C); 0.0006 mM for 17 kDa protein of Ascaris lumbricoides (pH 4.7, 37°C); 0.001 mM for isobutyryl-HPFY-statine-LF-NH2 (pH 4.7, 37°C); 0.003 mM for t-butoxycarbonyl-HPFH-statine-LF-NH2 (pH 4.7, 37°C)
pH optimum: 4.7
Temperature optimum: 37 °C

Giller, T.; Schauer-Vukasinovic, V. Napsin A (2004), Handbook of proteolytic enzymes (Barrett, A. J. , Rawlings, N. D. , Woessner, J. F. , eds. ) Academic Press, 1, 52-53.
Organisms: Homo sapiens
Natural substrates and products: pulmonary surfactant protein B + H2O -> ? (napsin A is involved in the post-translational processing of pulmonary surfactant protein B and C in multivesivular bodies of type II pneumocytes); pulmonary surfactant protein C + H2O -> ? (napsin A is involved in the post-translational processing of pulmonary surfactant protein B and C in multivesivular bodies of type II pneumocytes)
Substrates and products: pulmonary surfactant protein B + H2O -> ?; pulmonary surfactant protein C + H2O -> ?
Inhibitors (-): pepstatin
Ki: 0.000002 mM for pepstatin
Localisation: multivesicular body
Source tissue: alveolar cell type II; kidney; lung; lung adenocarcinoma cell (primary, napsin A is expressed in more than 90% of primary lung adenocarcinomas but not in other malignancies); spleen; urine (enzymatically active napsin A can be detected in urine of healthy individuals or in patients with transplanted kidney whose kidney function appears half to fully normal. Low activity in samples from patients with diseased kidneys)
Post-translational modification: proteolytic modification (napsin A is expressed as preproenzyme)
Subunits: monomer (1 * 39000, SDS-PAGE)
Molecular weight: 39000 Da (1 * 39000, SDS-PAGE)
pH optimum: 4-5.5
pH stability: 5-6 (half-life more than 10 h); 7 (half-life is around 4 h)
Application: medicine (observation that napsin A is expressed in more than 90% of primary lung adenocarcinomas but not in other malignancies shows that napsin A might be a marker for this type of carcinoma. Potential use as a marker for kidney dysfunction)
Names used: napsin A; TAO2

Ueno, T.; Linder, S.; Na, C.L.; Rice, W.R.; Johansson, J.; Weaver, T.E. Processing of pulmonary surfactant protein B by napsin and cathepsin H (2004), J. Biol. Chem., 279, 16178-16184.
Organisms: Homo sapiens
Protein: recombinant
Natural substrates and products: pulmonary surfactant protein B + H2O -> ? (napsin is involved in the maturation of the biologically active surfactant protein B peptide. Napsin cleaves within the NH2-terminal propeptide between Leu178 and Pro179)
Substrates and products: pulmonary surfactant protein B + H2O -> ? (napsin cleaves within the NH2-terminal propeptide between Leu178 and Pro179)
Localisation: multivesicular body
Source tissue: alveolar cell type II (enzyme is detected at day 16 of gestation)

Suzuki, A.; Shijubo, N.; Yamada, G.; Ichimiya, S.; Satoh, M.; Abe, S.; Sato, N. Napsin A is useful to distinguish primary lung adenocarcinoma from adenocarcinomas of other organs (2005), Pathol. Res. Pract., 201, 579-586.
Organisms: Homo sapiens
Source tissue: lung adenocarcinoma cell (primary sites of 83 lung adenocarcinomas); napsin is not expressed at primary sites or metastatic sites of adenocarcinomas of other organs than lung. Napsin is not expressed at primary sites of other types of lung carcinomas than adenocarcinomas
Application: medicine (napsin A is useful to distinguish primary lung adenocarcinoma from adenocarcinomas of other organs)
Names used: napsin A

Woischnik, M.; Bauer, A.; Aboutaam, R.; Pamir, A.; Stanzel, F.; de Blic, J.; Griese, M. Cathepsin H and napsin A are active in the alveoli and increased in alveolar proteinosis (2008), Eur. Respir. J., 31, 1197-1204.
Organisms: Homo sapiens
Protein: NAPSA (O96009)
Substrates and products: napsin A expression analyzed in juvenile and adult forms of Pulmonary alveolar proteinosis (PALP)
Specific activity: amounts and activities of napsin A studied by immunoblotting and specific substrate cleavage, general defect in napsin A expression or activity not observed as cause for abnormal surfactant accumulation in juvenile pulmonary alveolar proteinosis
Source tissue: bronchoalveolar system (bronchoalveolar lavage fluid (BALF), expression in)
Application: medicine (studies on differentiation of primary from secondary effects in the pathogenesis of juvenile and adult forms of Pulmonary alveolar proteinosis)
Names used: napsin A

Dejmek, A.; Naucler, P.; Smedjeback, A.; Kato, H.; Maeda, M.; Yashima, K.; Maeda, J.; Hirano, T. Napsin A (TA02) is a useful alternative to thyroid transcription factor-1 (TTF-1) for the identification of pulmonary adenocarcinoma cells in pleural effusions (2007), Diagn. Cytopathol., 35, 493-497.
Organisms: Homo sapiens
Protein: NAPSA (O96009)
Substrates and products: napsin A as a immunocytochemical marker for metastatic lung adenocarcinoma in pleural effusions analyzed
Specific activity: napsin A as a diagnostic marker for lung adenocarcinoma tested, comparative study between napsin A and thyroid transcription factor TTF-1 by immunohistochemical analysis, napsin A reactivity in more than 75% of the tumor cells in 9/10 positive cases obtained, napsin A shown to be useful as an alternative marker to thyroid transcription factor TTF-1 in cytological diagnosis of effusions with low amounts of tumor cells
Source tissue: adenocarcinoma cell (in pleural effusions)
Application: medicine (immunocytochemical markers for lung adenocarcinoma, identification of malignancy in effusions)
Names used: napsin A; TA02 protein

Ueno, T.; Elmberger, G.; Weaver, T.E.; Toi, M.; Linder, S. The aspartic protease napsin A suppresses tumor growth independent of its catalytic activity (2008), Lab. Invest., 88, 256-263.
Organisms: Homo sapiens, Mus musculus
Protein: NAPSA (O96009) [Homo sapiens]; Napsa (O09043) [Mus musculus]
Substrates and products: association of napsin A to tumor growth inhibition determined [Mus musculus]; napsin A expression in kidney analyzed by in situ hybridization of mRNA, association to tumor growth inhibition determined [Homo sapiens]
Specific activity: expression of napsin A determined by mRNA in situ hybridization in renal cells, tumor-suppression activity determined, mutation of one of the aspartic acid residues in the napsin A catalytic site shown to affect enzyme activity but not processing, glycosylation or intracellular localization, napsin A shown to inhibit tumor growth of transformed cells by a mechanism independent of its catalytic activity [Homo sapiens]; napsin A-expressing cells shown to form tumors in SCID mice with lower efficiency and slower onset compared to vector-transfected control cells [Mus musculus]
Source tissue: HEK-293 cell (re-expression of napsin A in tumorigenic HEK293 kidney cell line, reduced capacity for anchorage-independent growth observed) [Homo sapiens]; kidney (proximal tubule, expression patterns determined by in situ hybridization) [Homo sapiens]; renal cell carcinoma cell (expression in only one of 29 renal cell carcinomas determined, correlation to loss of napsin A expression in high-grade lung adenocarcinomas) [Homo sapiens]
Names used: napsin A [Homo sapiens, Mus musculus]; TA02 protein [Homo sapiens, Mus musculus]

Stoll, L.M.; Johnson, M.W.; Gabrielson, E.; Askin, F.; Clark, D.P.; Li, Q.K. The utility of napsin-A in the identification of primary and metastatic lung adenocarcinoma among cytologically poorly differentiated carcinomas (2010), Cancer Cytopathol., 118, 441-449.
Organisms: Homo sapiens
Source tissue: kidney (napsin-A is strongly expressed in tubules from normal kidney tissue); lung (napsin-A is strongly expressed in the normal lung tissue (macrophages and pneumocytes)); lung adenocarcinoma cell; napsin-A is not detected in small cell carcinomas or in other carcinomas of nonlung origin except for renal cell carcinoma. Napsin-A expression is absent in control lymph node and gastrointestinal sections; renal cell carcinoma cell
Application: medicine (napsin-A is a marker for lung adenocarcinoma, napsin-A is useful as a surrogate marker when encountering a poorly differentiated lung adenocarcinoma or an unknown primary tumor)
Names used: napsin-A

Takeshima, Y.; Amatya, V.J.; Kushitani, K.; Kaneko, M.; Inai, K. Value of immunohistochemistry in the differential diagnosis of pleural sarcomatoid mesothelioma from lung sarcomatoid carcinoma (2009), Histopathology, 54, 667-676.
Organisms: Homo sapiens
Localisation: cytoplasm
Source tissue: not detected in pleural sarcomatoid mesothelioma cells; sarcomatoid carcinoma cell (weak detection of napsin A in cytoplasm of lung sarcomatoid carcinoma cells)
Names used: napsin A

Nishimura, T.; Nomura, M.; Tojo, H.; Hamasaki, H.; Fukuda, T.; Fujii, K.; Mikami, S.; Bando, Y.; Kato, H. Proteomic analysis of laser-microdissected paraffin-embedded tissues: (2) MRM assay for stage-related proteins upon non-metastatic lung adenocarcinoma (2010), J. Proteomics, 73, 1100-1110.
Organisms: Homo sapiens
Protein: NAPSA (O96009)
Natural substrates and products: pulmonary surfactant protein B + H2O -> ?
Expression: down-regulated (napsin-A is decreased in stage IIIA primary lesions, napsin-A shows reduced expression in both IIIA primary sites and IIIA lymph nodes); up-regulated (napsin-A is highly expressed in stage IA primary lesions)
Source tissue: lung adenocarcinoma cell
Application: medicine (napsin-A is useful for stages IA and IIIA and also related to regional lymph node metastasis, napsin-A contents correlate with better prognosis in stage IA)
Names used: napsin-A

Kim, J.H.; Kim, Y.S.; Choi, Y.D.; Lee, J.S.; Park, C.S. Utility of napsin A and thyroid transcription factor 1 in differentiating metastatic pulmonary from non-pulmonary adenocarcinoma in pleural effusion (2011), Acta Cytol., 55, 266-270.
Organisms: Homo sapiens
Application: medicine (use of napsin A to distinguish between metastatic pulmonary and non-pulmonary adenocarvcinomas in cell blocks prepared from malignant pleural effusions. Napsin A is positive in 83% of pulmonary adenocarcinomas tested, while thyroid transcription factor TTF-1 is positive in 57% of pulmonary adenocarcinomas. All non-pulmonary adenocarcinoas tested are negative for napsin A and TTF-1. Napsin A shows a reactivity in more than 75% of the tumor cells in 82% of the positive cases, whereas TTF-1 shows a reactivity in more than 75% of the tumor cells only in 20% of the positive cases)

Rossi, G.; Cadioli, A.; Mengoli, M.; Piccioli, S.; Cavazza, A. Napsin A expression in pulmonary sclerosing haemangioma (2012), Histopathology, 60, 361-363.
Organisms: Homo sapiens
Application: medicine (among 10 probes of surgically resected sclerosing haemangioma, all tumours have diffuse and intense expression of napsin A in cuboidal superficial cells, whereas the round interstitial component is completely negative in four cases, and shows focal granular cytoplasmic positivity in six cases)

Mukhopadhyay, S.; Katzenstein, A.L. Comparison of monoclonal napsin A, polyclonal napsin A, and TTF-1 for determining lung origin in metastatic adenocarcinomas (2012), Am. J. Clin. Pathol., 138, 703-711.
Organisms: Homo sapiens
Protein: NAPSA (O96009)
Application: medicine (napsin A is expressed in a wider variety of metastatic nonpulmonary carcinomas than thyroid transcription factorTTF-1, and the monoclonal antibody is more specific. Napsin A is a useful adjunct to TTF-1, because occasional lung adenocarcinomas are TTF-1 negative but napsin A positive)

Schmidt, L.A.; Myers, J.L.; McHugh, J.B. Napsin A is differentially expressed in sclerosing hemangiomas of the lung (2012), Arch. Pathol. Lab. Med., 136, 1580-1584.
Organisms: Homo sapiens
Protein: NAPSA (O96009)
Source tissue: lung (sclerosing hemangiomas of the lung)
Application: medicine (napsin A staining occurs commonly in the surface cells and less commonly in the round cell component of sclerosing hemangioma, supporting a respiratory epithelial (specifically type II pneumocyte) origin for this tumor. Cytokeratin and TTF-1 staining in surface cells and TTF-1 staining with only weak and inconsistent cytokeratin staining in round cells confirms studies suggesting primitive or incompletely differentiated respiratory epithelium as the likely cell of origin for stromal round cells)

Iwamoto, M.; Nakatani, Y.; Fugo, K.; Kishimoto, T.; Kiyokawa, T. Napsin A is frequently expressed in clear cell carcinoma of the ovary and endometrium (2015), Hum. Pathol., 46, 957-962.
Organisms: Homo sapiens
Protein: NAPSA (O96009)
Application: medicine (napsin A is frequently expressed in ovarian clear cell carcinomas and endometrian clear cell carcinomas, rarely in ovarian endometroid carcinomas and endometrian endometroid carcinomas, and never in high-grade serous carcinoma cases. Findings confirm the importance of using a panel of antibodies that includes napsin A, TTF-1, and PAX8 when evaluating metastatic carcinomas of unknown origin)

Maurer, A.; Kalbacher, H. Pepstatin pull-down at high pH is a powerful tool for detection and analysis of napsin A (2019), Biochem. Biophys. Res. Commun., 515, 145-148 .
Organisms: Homo sapiens
Protein: NAPSA (O96009)
Inhibitors (-): pepstatin A (napsin A binds over a broad pH range to this inhibitor, highly selective binding of napsin A)
Function: pepstatin pull-down at high pH is a powerful tool for detection and analysis of napsin A. Method development for specific enrichment of napsin A from clinical or biological specimens, that facilitates detailed analysis of the protein, evaluation, overview; physiological function (napsin A is an intracellular aspartic protease and biomarker of various malignancies like lung adenocarcinoma and ovarian clear cell carcinoma)
Source tissue: HEK-293 cell; kidney; lung; lung adenocarcinoma cell; napsin A is predominantly expressed in lung and kidney. Lung napsin A in many mammals is a heterogeneous enzyme with a characteristic ladder-like appearance in SDS-PAGE that might be caused by proteolytically processed N- and/or C-termini, in contrast to the more homogeneous form found in kidneys and primary lung adenocarcinoma; ovarian clear cell carcinoma cell; ovary
Post-translational modification: glycoprotein (deglycosylation by PNGase F); proteolytic modification (model of successive maturation, overview)
Cloning: recombinant expression of C-terminally His-tagged enzyme in Escherichia coli strain BL21 (DE3), recombinant overexpression in HEK-293 cells
Purification: recombinant C-terminally His-tagged enzyme from Escherichia coli strain BL21 (DE3) by nickel affinity chromatography
Application: diagnostics (napsin A is an intracellular aspartic protease and biomarker of various malignancies like lung adenocarcinoma and ovarian clear cell carcinoma)
Names used: napsin A

Iwamoto, M.; Nakatani, Y.; Fugo, K.; Kishimoto, T.; Kiyokawa, T. Napsin A is frequently expressed in clear cell carcinoma of the ovary and endometrium (2015), Hum. Pathol., 46, 957-962 .
Organisms: Homo sapiens
Protein: NAPSA (O96009)
Localisation: cytoplasm; foci of Arias-Stella reaction are napsin A positive, expression analysis
Source tissue: endometrial clear cell carcinoma cell; in the endometrium, one lesion in the differential diagnosis of clear cell carcinoma is the nonneoplastic, progestin-related alteration, Arias-Stella reaction. Napsin A is frequently expressed in ovarian clear cell carcinomas (O-CCCs) and endometrial (EM) CCCs, but rarely in ovarian carcinomas (O-EC) and endometrioid carcinomas (EM-EC), and never in high-grade serous carcinoma [HGSC] cases; ovarian clear cell carcinoma cell; uterine endometrium
Cloning: enzyme expression analysis
Application: diagnostics (napsin A is a reliable marker for pulmonary adenocarcinoma and is expressed in a subset of ovarian clear cell carcinomas (O-CCCs), endometrial (EM) CCCs, and endometrioid carcinomas (EC). Napsin A levels in O-CCC and EM-CCC are analyzed and compared with levels in other nonmucinous ovarian carcinomas and EM-EC, respectively. But for diagnostics of napsin A expression in Arias-Stella reactions, napsin A expression is frequently present in foci of Arias-Stella reaction, a feature that they share with clear cell carcinomas. Therefore, Napsin A, in and of itself, is of minimal utility in this specific differential diagnostic scenario)
Names used: napsin A

Ramos-Vara, J.A.; Frank, C.B.; DuSold, D.; Miller, M.A. Immunohistochemical detection of Pax8 and napsin A in canine thyroid tumours comparison with thyroglobulin, calcitonin and thyroid transcription factor 1 (2016), J. Comp. Pathol., 155, 286-298 .
Organisms: Canis lupus familiaris
Protein: A0A5F4D0L0
Function: immunohistochemical detection of Pax8 and napsin A in canine thyroid tumours: comparison with thyroglobulin, calcitonin, and thyroid transcription factor 1, overview
Source tissue: adrenocortical cell; epididymis; granulosa cell; lung adenocarcinoma cell; medullary thyroid carcinoma cell; immunohistochemic enzyme detection, overview; renal cell carcinoma cell; Sertoli cell tumour cell; thyroid cancer cell (napsin A is expressed mainly by C-cells in thyroid tumors); uterine endometrium
Application: diagnostics (napsin A is useful as a biomarker. Napsin A is as sensitive as calcitonin for C-cell neoplasms, but is less sensitive than thyroglobulin for follicular neoplasms. The tested markers are sensitive and, except for renal cell carcinoma (for Pax8, napsin A) and pulmonary adenocarcinoma (for napsin A), they are specific thyroid tumour markers)
Names used: napsin A

Yamashita, Y.; Nagasaka, T.; Naiki-Ito, A.; Sato, S.; Suzuki, S.; Toyokuni, S.; Ito, M.; Takahashi, S. Napsin A is a specific marker for ovarian clear cell adenocarcinoma (2015), Mod. Pathol., 28, 111-117 .
Organisms: Homo sapiens
Protein: NAPSA (O96009)
Source tissue: endometrial clear cell carcinoma cell; no expression is observed in 30 serous adenocarcinomas, 11 serous adenomas or borderline tumors, 19 endometrioid adenocarcinomas, 22 mucinous adenomas or borderline tumors, 10 mucinous adenocarcinomas, or 3 yolk sac tumors of the ovary. Expression of napsin A is also not observed in the normal surface epithelium of the ovary, epithelia of the fallopian tubes, squamous epithelium, endocervical epithelium, or the endometrium of the uterus; ovarian clear cell carcinoma cell
Application: diagnostics (napsin A is another sensitive and specific marker for distinguishing ovarian clear cell tumors (especially adenocarcinomas) from other ovarian tumor)
Names used: napsin A

Fadare, O.; Zhao, C.; Khabele, D.; Parkash, V.; Quick, C.M.; Gwin, K.; Desouki, M.M. Comparative analysis of Napsin A, alpha-methylacyl-coenzyme A racemase (AMACR, P504S), and hepatocyte nuclear factor 1 beta as diagnostic markers of ovarian clear cell carcinoma an immunohistochemical study of 279 ovarian tumours (2015), Pathology, 47, 105-111 .
Organisms: Homo sapiens
Protein: NAPSA (O96009)
Source tissue: clear cell adenocarcinoma cell (napsin A expression in 82% of 65 samples); endometrioid carcinoma cell (napsin A expression in 37% of 19 samples); no napsin A expression in six steroid cell tumours, 18 adult-type granulosa cell tumours, eight dysgerminomas, and nine other miscellaneous tumour types. Napsin A detection is specific but of intermediate sensitivity as a biomarker. Immunohistochemic analysis, overview; mucinous adenocarcinoma cell (napsin A expression in 60% of 45 samples); ovary cancer cell (the distribution of histotypes for 279 ovarian tumours are analysed); uterine serous carcinoma cell (napsin A expression in 92% of 101 samples); yolk sac cancer cell (napsin A expression in 100% of 7 samples)
Application: diagnostics (napsin A, is useful as a marker of ovarian clear cell carcinoma, immunohistochemical study with 279 ovarian tumour samples, overview. Napsin A detection is specific but of intermediate sensitivity as a biomarker)
Names used: napsin A